The pathway of d-pantothenate biosynthesis and its integration into the synthesis of branched-chain amino acids
d-Pantothenate Synthesis in Corynebacterium glutamicum and Use of panBC and Genes Encoding l-Valine Synthesis for d-Pantothenate Overproduction. Hermann Sahm, et al. Appl Environ Microbiol. 1999 May;65(5):1973-1979. PMC91285, FIG. 1
